1,3-biphosphoglycerate (cpd16119) in ModelSEED biochemistry

Formed in:
- NAD + Phosphate + Glyceraldehyde3-phosphate <=> NADH + H+ + 1,3-biphosphoglycerate (rxn11090)
Consumed in:
- NADPH + H+ + 1,3-biphosphoglycerate <=> NADP + Phosphate + Glyceraldehyde3-phosphate (rxn11025)
- ADP + 1,3-biphosphoglycerate <=> ATP + 3-Phosphoglycerate (rxn11052)